RIT2 (Ras-like without CAAX 2)
Signalling relations curated in SPIKE. Organism: Homo sapiens.

Interacts with: VCL (IP) [PMID 16189514]; RGL1 (Y2H) [PMID 17145710]; RALGDS (Y2H) [PMID 17145710]; AFDN (Y2H) [PMID 17145710]